eremophilene biosynthetic gene cluster (FunBGCs FBGC00461)

Organism: Fusarium fujikuroi IMI 58289
Core enzymes: TC (Class1)

Genes, in cluster order
- STC3 (FFUJ_04067; XP_023427124.1): terpene synthase STC3
- FFUJ_04066 (XP_023426771.1): cytochrome P450 monooxygenase FFUJ_04066

References: PMID 27294564, doi:10.1002/anie.201603782